Reaction: 3'-Phosphoadenylyl sulfate + Choline <-> Adenosine 3',5'-bisphosphate + Choline sulfate (SABIO-RK)